probable major facilitator superfamily (MFS) transporter probable MFS transporter (PA1993); also called yhhS

Organism: Pseudomonas aeruginosa PAO1
Location: Cytoplasmic Membrane
General function: transmembrane transport